Category: Postoperative Complications
Organism: Homo sapiens
Source: DisGeNet, disease

Members (4):
- BCHE, F7, NPPB, POMC